Reaction: phosphatidylethanolamine + H2O = R total 2 position + 1-Tridecanoylglycerophosphoethanolamine (C13:0 Pe)
Not balanced or not checked.
Compounds:
- phosphatidylethanolamine (MNXM115; chebi:16038), C7H12NO8P*2, charge 0, SMILES [*]C(=O)OCC(COP(=O)(O)OCCN)OC([*])=O
- H2O (WATER; mnx:WATER), H2O, charge 0, SMILES [H]O[H]
- R total 2 position (MNXM739609; biggM:Rtotal2), CO2*, charge -1, SMILES [*]C(=O)[O-]
- 1-Tridecanoylglycerophosphoethanolamine (C13:0 Pe) (MNXM744821; biggM:pe13_hs), C18H38NO7P, charge 0, SMILES CCCCCCCCCCCCC(=O)OCC(O)COP(=O)(O)OCCN

The same reaction in each source database:
- BiGG: H+ + R total 2 position + 1-Tridecanoylglycerophosphoethanolamine (C13:0 Pe) = H2O H2O + Phosphatidylethanolamine (homo sapiens)

Names: Formation of 1-Tridecanoylglycerophosphoethanolamine (C13:0 Pe) by Phospholipase A2

Source identifiers: BiGG PEDH13_HSPLA2
MetaNetX MNXR160499
